NOP16: innate immunity interactions
Curated in InnateDB. Organism: Homo sapiens.

- ZC3H3 interacts with NOP16 (physical association). anti bait coimmunoprecipitation, epithelial cell, embryonic kidney cell line, PMID 26186194